# Dnm1l-Mief1 complex
Organism: Mus musculus
Source: CORUM 5.0

Subunits:
1. Dnm1l
2. Mief1